Pathway figure: Deciphering the transcriptomic response of Fusarium verticillioides in relation to nitrogen availability and the development of sugarcane pokkah boeng disease
Paper: Deciphering the transcriptomic response of Fusarium verticillioides in relation to nitrogen availability and the development of sugarcane pokkah boeng disease. Zhenyue Lin, et al. Sci Rep. 2016;6:29692. PMC4951700, F4

Caption: . Model of nitrogen assimilation pathway in F. verticillioides results in differential expression gene associated to nitrogen metabolism.
